Organism: Staphylococcus epidermidis (strain ATCC 12228 / FDA PCI 1200)

Sub-pathway: D-fructose 6-phosphate from N-acetylneuraminate
Step 5 of 5: Glucosamine-6-phosphate deaminase, gene nagB (SE_0340), UniProt Q8CTR3, EC 3.5.99.6
  alpha-D-glucosamine 6-phosphate + H2O = beta-D-fructose 6-phosphate + NH4(+) [RHEA:12172]
  Evidence for the pathway: by sequence model

Pathway: N-acetylneuraminate degradation (amino-sugar metabolism) in Staphylococcus epidermidis (strain ATCC 12228 / FDA PCI 1200).
